# The DUF805 or PF05656 (DUF805) Family (TC 9.B.24)

Transporter Classification Database family. Class 9: Incompletely Characterized Transport Systems; subclass 9.B: Putative transport proteins.

The γ-proteobacterium Xenorhabdus nematophila is a mutualistic symbiont that colonizes the intestine of the nematode Steinernema carpocapsae. NilB (nematode intestine localization) is essential for X. nematophila colonization of nematodes and is predicted to encode an integral outer membrane beta-barrel protein. When expressed with two other factors encoded by nilA and nilC, it confers upon non-cognate Xenorhabdus spp. the ability to colonize S. carpocapsae nematodes. Bhasin et al. (2012) presented evidence that NilB is a surface-exposed outer membrane protein whose expression is repressed by NilR and growth in nutrient rich medium. Bioinformatic analyses reveal that NilB is the only functionally characterized member of a family of proteins distinguished by N-terminal region tetratricopeptide repeats (TPR) and a conserved C-terminal domain of unknown function (DUF560). Members of this family occur in diverse bacteria, and are prevalent in the genomes of mucosal pathogens. Insertion and deletion mutational analyses support a beta-barrel structural model with an N-terminal globular domain, fourteen transmembrane strands, and seven extracellular surface loops. The globular domain and surface loop 6 play a role in nematode colonization. NilB is necessary at early stages of colonization.